Dehydrocholic acid (cpd09389) in ModelSEED biochemistry

formula C24H33O5, charge -1, mass 401.0; SMILES C[C@H](CCC(=O)[O-])[C@H]1CC[C@H]2[C@@H]3C(=O)C[C@@H]4CC(=O)CC[C@]4(C)[C@H]3CC(=O)[C@]12C; InChIKey OHXPGWPVLFPUSM-KLRNGDHRSA-M

Synonyms: (5beta)-3,7,12-trioxocholan-24-oate; 3,7,12-Triketo-5beta-cholanoic acid; 3,7,12-triketocholanic acid; 3,7,12-trioxo-5beta-cholan-24-oate; 3,7,12-trioxo-5beta-cholanate; 3,7,12-trioxo-5beta-cholanic acid; 3,7,12-trioxocholanic acid; Dehydrocholic_acid

KEGG C13154; MetaCyc CPD-13676; ChEBI 137881

Formed in:
- NADP + 3 beta-hydroxy-7,12-diketocholanate <=> NADPH + H+ + Dehydrocholic acid (rxn23105, EC 1.1.1.-)
- NADP + 7beta-hydroxy-3,12-dioxo-5beta-cholan-24-oate <=> NADPH + H+ + Dehydrocholic acid (rxn53584)
- NADP + 7alpha-hydroxy-3,12-dioxo-5beta-cholanate <=> NADPH + H+ + Dehydrocholic acid (rxn55770)